pyruvic oxime (cpd24408) in ModelSEED biochemistry

formula C3H4NO3, charge -1, mass 103.0; SMILES C/C(=N\O)C(=O)[O-]; InChIKey MVGBKLTYYAYYGY-DUXPYHPUSA-M

MetaCyc CPD-3344

Formed in:
- Pyruvate + Hydroxylamine => H2O + pyruvic oxime (rxn23853)
Consumed in:
- Acetone + pyruvic oxime <=> Pyruvate + Acetoxime (rxn20497, EC 2.6.3.1)
- O2 + pyruvic oxime => Pyruvate + Nitrite (rxn23854)